Integrating Candida albicans metabolism with biofilm heterogeneity by transcriptome mapping
Integrating Candida albicans metabolism with biofilm heterogeneity by transcriptome mapping. Ranjith Rajendran, et al. Sci Rep. 2016;6:35436. PMC5073228, Figure 2

The subnetwork corresponds to the region in the global metabolic gene network where the most significantly differentially expressed genes between the LBF and HBF are located. The colours red and blue with gene names denote the fold change (upregulation in HBF and LBF, respectively). Different coloured lines indicate different metabolic pathways (labelled near each pathway). This computationally-identified subnetwork suggests the aspartate aminotransferase (AAT1) to be a key player in biofilm heterogeneity. Moreover it highlights the importance of amino acid metabolic pathways.

Candidate Homo sapiens genes, from OCR of the figure and alias matching: AAT1, MDH2, MAL2, AMD1
